Hydrotalcite Drug Metabolism (SMP0130560)

Organism: Homo sapiens
Category: Metabolite Pathway / Metabolic

Description:
Hydrotalcite is a drug that is not metabolized by the human body as determined by current research and biotransformer analysis. Hydrotalcite passes through the liver and is then excreted from the body mainly through the kidney.

Proteins:
Solute carrier organic anion transporter family member 1B1 (SLCO1B1, Q9Y6L6)

Compounds and other labels in the diagram:
Liver

References:
PMID 29126136, PMID 10358072, PMID 10601278, PMID 10644574